KPTN: innate immunity interactions
Curated in InnateDB. Organism: Homo sapiens.

- Phosphorylation of KPTN by SRPK1 (phosphorylation reaction; SRPK1 as enzyme, KPTN as enzyme target). protein kinase assay, PMID 23602568